4-(alpha-(4-allyl-2,5-dimethyl-1-piperazinyl)-3-methoxybenzyl)-N,N-diethylbenzamide
organism not stated, Comparative Toxicogenomics Database, MeSH C088464

Interactions in context:
- 4-(alpha-(4-allyl-2,5-dimethyl-1-piperazinyl)-3-methoxybenzyl)-N,N-diethylbenzamide binds to and results in increased activity of OPRD1 protein (PMID 15802193, 15910761, 16464448)
